1-18:0-2-18:2-phosphatidylinositol (cpd25175) in ModelSEED biochemistry

formula C45H82O13P, charge -1, mass 862.0; SMILES CCCCC/C=C\C/C=C\CCCCCCCC(=O)O[C@H](COC(=O)CCCCCCCCCCCCCCCCC)COP(=O)([O-])O[C@@H]1[C@H](O)[C@H](O)[C@@H](O)[C@H](O)[C@H]1O; InChIKey KZVRAFHIKMDULK-HAVSRZFESA-M

Synonyms: (2R)-2-[(9Z,12Z)-octadeca-9,12-dienoyloxy]-3-(octadecanoyloxy)propyl (1S,2R,3R,4S,5S,6R)-2,3,4,5,6-pentahydroxycyclohexyl phosphate; 1-octadecanoyl-2-(9Z,12Z)-octadecadienoyl-sn-glycero-3-phospho-1D-myo-inositol; 1-octadecanoyl-2-(9Z,12Z)-octadecadienoyl-sn-glycero-3-phospho-1D-myo-inositol (1-); 1-octadecanoyl-2-(9Z,12Z-octadecadienoyl)-sn-glycero-3-phospho-(1'-myo-inositol); 1-oleoyl-2-linoleoyl-GPI; 1-oleoyl-2-linoleoyl-GPI (18:1/18:2); 1-stearoyl-2-linoleoyl-phosphatidylinositol(1-); 18:0-18:2-PI

MetaCyc CPD-8325; ChEBI 77158

Formed in:
- H2O [inside] + ATP [inside] + 1-18:0-2-18:2-phosphatidylinositol [inside] => ADP [inside] + Phosphate [inside] + H+ [inside] + 1-18:0-2-18:2-phosphatidylinositol [outside] (rxn18262, EC 3.6.3.1)
Consumed in:
- ATP + 1-18:0-2-18:2-phosphatidylinositol <=> ADP + H+ + 1-octadecanoyl-2-(9Z,12Z)-octadecadienoyl-sn-glycero-3-phospho-1D-myo-inositol 5-phosphate (rxn51162)